RHEA:89047: 1-methyl-dAMP + 2-oxoglutarate + O2 = dAMP + formaldehyde + succinate + CO2

Left side:
- 1-methyl-dAMP [N1-methyl-2'-deoxyadenosine-5'-monophosphate(2−)]: CHEBI:746873; formula C11H14N5O6P, charge -2
- 2-oxoglutarate [2-oxoglutarate(2−)]: CHEBI:16810; formula C5H4O5, charge -2; SMILES O=C([O-])CCC(=O)C(=O)[O-]
- O2 [dioxygen]: CHEBI:15379; formula O2, charge 0; SMILES O=O
Right side:
- dAMP [2'-deoxyadenosine 5'-monophosphate(2−)]: CHEBI:58245; formula C10H12N5O6P, charge -2; SMILES Nc1ncnc2c1ncn2[C@H]1C[C@H](O)[C@@H](COP(=O)([O-])[O-])O1
- formaldehyde: CHEBI:16842; formula CH2O, charge 0; SMILES C=O
- succinate [succinate(2−)]: CHEBI:30031; formula C4H4O4, charge -2; SMILES O=C([O-])CCC(=O)[O-]
- CO2 [carbon dioxide]: CHEBI:16526; formula CO2, charge 0; SMILES O=C=O
Status: approved, chemically balanced.

Enzymes curated in Swiss-Prot (4 proteins, 4 organisms):
- Homo sapiens (Human): ALKBH6, Demethylase ALKBH6 (Q3KRA9; physiological direction left-to-right; experimental; PMID:40885392)
- Danio rerio (Zebrafish) (Brachydanio rerio): alkbh6, Demethylase ALKBH6 (Q6IQE9; physiological direction left-to-right; by similarity)
- Mus musculus (Mouse): Alkbh6, Demethylase ALKBH6 (Q8K2U2; physiological direction left-to-right; by similarity)
- Xenopus laevis (African clawed frog): alkbh6, Demethylase ALKBH6 (Q5PQ59; physiological direction left-to-right; by similarity)

Literature: PMID:40885392
